UDP-N-acetyl-D-glucosamine biosynthesis I (MetaCyc pathway; reactions matched in BKMS-react)

1. alpha-D-glucosamine 1-phosphate = D-glucosamine 6-phosphate
   enzyme: phosphoglucosamine mutase (EC 5.4.2.10) [Escherichia coli K-12 glmM; Bacillus subtilis subsp. subtilis str. 168 glmM]; phosphogalactosamine mutase (EC 5.4.2.13); phosphoglucomutase (alpha-D-glucose-1,6-bisphosphate-dependent) (EC 5.4.2.2) [Homo sapiens PGM1, PGM2; Mus musculus Pgm1, Pgm2; Saccharomyces cerevisiae S288C PGM1, PGM2; Escherichia coli K-12 pgm; Arabidopsis thaliana At1g23190, At1g70730, PGMP; Bacillus subtilis subsp. subtilis str. 168 pgcA]; phosphoacetylglucosamine mutase (EC 5.4.2.3) [Homo sapiens PGM3; Mus musculus Pgm3; Saccharomyces cerevisiae S288C PCM1; Arabidopsis thaliana DRT101]; phosphomannomutase (EC 5.4.2.8) [Homo sapiens PMM1, PMM2; Mus musculus Pmm1, Pmm2; Saccharomyces cerevisiae S288C SEC53; Escherichia coli K-12 manB; Arabidopsis thaliana PMM]
   note: intermediate (alpha-D-glucosamine 1,6-bisphosphate); natural substrates
   ids: KEGG R02060; MetaCyc 5.4.2.10-RXN; SABIO-RK 2077; BRENDA BR22836,BS141667
2. acetyl-CoA + alpha-D-glucosamine 1-phosphate = CoA + N-acetyl-alpha-D-glucosamine 1-phosphate
   enzyme: glucosamine-1-phosphate N-acetyltransferase (EC 2.3.1.157) [Escherichia coli K-12 glmU; Bacillus subtilis subsp. subtilis str. 168 glmU]
   note: natural substrates
   ids: KEGG R05332; MetaCyc 2.3.1.157-RXN; SABIO-RK 4940; BRENDA BR29474,BS189550
3. alpha-D-glucose 6-phosphate = beta-D-fructofuranose 6-phosphate
   enzyme: glucose-6-phosphate isomerase (EC 5.3.1.9) [Homo sapiens GPI; Mus musculus Gpi; Saccharomyces cerevisiae S288C PGI1; Escherichia coli K-12 pgi; Arabidopsis thaliana PGI1, PGIC; Bacillus subtilis subsp. subtilis str. 168 pgi]
   note: reversible; natural substrates
   ids: KEGG R02740; MetaCyc PGLUCISOM-RXN; BRENDA BR240
4. L-glutamine + D-fructose 6-phosphate = L-glutamate + D-glucosamine 6-phosphate
   enzyme: glutamine-fructose-6-phosphate transaminase (isomerizing) (EC 2.6.1.16) [Homo sapiens GFPT1, GFPT2; Mus musculus Gfpt1, Gfpt2; Saccharomyces cerevisiae S288C GFA1, YMR084W; Escherichia coli K-12 glmS; Arabidopsis thaliana GFAT1; Bacillus subtilis subsp. subtilis str. 168 glmS]
   note: natural substrates
   ids: KEGG R00768; MetaCyc L-GLN-FRUCT-6-P-AMINOTRANS-RXN; SABIO-RK 33; BRENDA BR47674
5. UTP + N-acetyl-alpha-D-glucosamine 1-phosphate = diphosphate + UDP-N-acetyl-alpha-D-glucosamine
   enzyme: UDP-N-acetylglucosamine diphosphorylase (EC 2.7.7.23) [Homo sapiens UAP1; Mus musculus Uap1; Saccharomyces cerevisiae S288C QRI1; Escherichia coli K-12 glmU; Arabidopsis thaliana GLCNAC1PUT1, GLCNAC1PUT2; Bacillus subtilis subsp. subtilis str. 168 glmU]; UTP-monosaccharide-1-phosphate uridylyltransferase (EC 2.7.7.64) [Arabidopsis thaliana USP]; UDP-N-acetylgalactosamine diphosphorylase (EC 2.7.7.83) [Homo sapiens UAP1; Mus musculus Uap1; Arabidopsis thaliana GLCNAC1PUT1, GLCNAC1PUT2]; glucosamine-1-phosphate N-acetyltransferase (EC 2.3.1.157) [Escherichia coli K-12 glmU; Bacillus subtilis subsp. subtilis str. 168 glmU]
   note: natural substrates
   ids: KEGG R00416; MetaCyc NAG1P-URIDYLTRANS-RXN; SABIO-RK 870,871; BRENDA BR47870
Gene names in square brackets are Swiss-Prot proteins with that EC number.